MNXR120643: reaction in the MetaNetX namespace

Reaction: UDP-2,4-diacetamido-2,4,6-trideoxy-beta-L-idose = UDP-2,4-diacetamido-2,4,6-trideoxy-beta-L-gulose
Mass and charge balanced.
EC numbers: 5.1.3; 5.1.3.-

The same reaction in each source database:
- KEGG R12563: UDP-2,4-diacetamido-2,4,6-trideoxy-beta-L-idose <=> UDP-2,4-diacetamido-2,4,6-trideoxy-beta-L-gulose
- MetaCyc RXN-17080: UDP-2,4-diacetamido-2,4,6-trideoxy-beta-L-idopyranose <=> UDP-2,4-diacetamido-2,4,6-trideoxy-beta-L-gulopyranose
- ModelSEED rxn44702: UDP-2,4-diacetamido-2,4,6-trideoxy-beta-L-idopyranose = UDP-2,4-diacetamido-2,4,6-trideoxy-beta-L-gulopyranose
